yehDCBA
Escherichia coli K-12 MG1655, RegulonDB 14.5

Location: 2187380-2192222, reverse strand
Promoter sequences: the transcription start is the capital letter

Genes in order:
1. yehD (b2111): putative fimbrial protein YehD
2. yehC (b2110): putative fimbrial chaperone YehC
3. yehB (b2109): putative fimbrial usher protein YehB
4. yehA (b2108): putative fimbrial adhesin YehA

Transcription units:
- yehD, yehC, yehB, yehA; activated by CRP-cyclic-AMP; repressed by H-NS. Weak evidence.
